Organism: Homo sapiens
Source: HGNC, mainclass

Members (4):
1. EYA1, EYA2, EYA3, EYA4

Category: EYA transcriptional coactivator and phosphatases